Regulated operon: sigH
Organism: Bacillus subtilis 168
Source: DBTBS 4.1

Genes
Genes Synonyms Direction Genome position Function COG ID
sigH spo0H + 116600..117256 COG1595K

Operon evidence: ND
Reference:

Promoters

Binding factor Regulation Location Absolute position Binding seq.(cis-element) Experimental evidence
AbrB Negative -35:+5 116540..116579 TGACGCTTTTTTGCCCAATACTGTATAATATTTCTATCTA Zuber P, et al. (1988): Genetics and biotechnology of Bacilli, vol.2 pp.123-127: DB RG
Strauch MA, et al. (1995): FT
SigA Promoter -45:+18 116530..116592 TAGATTAAGTTGACGCTTTTTTGCCCAATACTGTATAATATTTCTATCTACGTGCGCCGGGGG Weir J, et al. (1991): PE

Terminator

No Data
